EC 1.14.14.24: vitamin D 25-hydroxylase

Reaction catalysed:
- calciol + reduced [NADPH--hemoprotein reductase] + O2 = calcidiol + oxidized [NADPH--hemoprotein reductase] + H2O + H(+)
Other names: CYP2R1; vitamin D2 25-hydroxylase; vitamin D3 25-hydroxylase
Comments:
- A microsomal enzyme isolated from human and mouse liver that bioactivates vitamin D3.
- While multiple isoforms (CYP27A1, CYP2J2/3, CYP3A4, CYP2D25 and CYP2C11) are able to catalyze the reaction in vitro, only CYP2R1 is thought to catalyze the reaction in humans in vivo.
- The direct electron donor to the enzyme is EC 1.6.2.4.
- Formerly EC 1.14.13.159.
Class: Oxidoreductases (EC 1.-.-.-) > Acting on paired donors, with incorporation or reduction of molecular oxygen. The oxygen incorporated need not be derived from O2 (EC 1.14.-.-) > With reduced flavin or flavoprotein as one donor, and incorporation of one atom of oxygen (EC 1.14.14.-)
Rhea reactions: calciol + reduced [NADPH--hemoprotein reductase] + O2 = calcidiol + oxidized [NADPH--hemoprotein reductase] + H2O + H(+) (RHEA:32903)
Cofactors recorded on its proteins: heme (3)
Pathways recorded on its proteins:
- Hormone biosynthesis; vitamin D biosynthesis (2)

Swiss-Prot proteins (3 in 3 organisms):
- Homo sapiens (Human): CYP2R1 (Q6VVX0)
- Mus musculus (Mouse): Cyp2r1 (Q6VVW9)
- Sus scrofa (Pig): CYP2D25 (O46658)
